iACB23LX: Novel high-quality model of A. baumannii ATCC 17978 (BioModels MODEL2309120001): Alanine, aspartate and glutamate metabolism
Organism: Acinetobacter baumannii ATCC 17978
24 reactions and 30 genes.

reaction | equation | compartment | EC | gene rule | PMID
L-asparaginase | L-Asparagine + H2O ⇌ L-Aspartate + Ammonium | cytosol | 3.5.1.1, 3.5.1.38, 3.5.5.4 | YP_001083481.1 or YP_001084496.1 | -
Adenylosuccinate synthase | L-Aspartate + GTP + IMP → N6-(1,2-Dicarboxyethyl)-AMP + GDP + 2 H+ + Phosphate | cytosol | 6.3.4.4 | YP_001084211.1 | -
Adenylsuccinate lyase | N6-(1,2-Dicarboxyethyl)-AMP ⇌ AMP + Fumarate | cytosol | 4.3.2.2 | YP_001085461.1 | -
Argininosuccinate lyase | N(omega)-(L-Arginino)succinate ⇌ L-Arginine + Fumarate | cytosol | 4.3.2.1 | YP_001083336.1 | -
Argininosuccinate synthase | L-Aspartate + ATP + L-Citrulline → AMP + N(omega)-(L-Arginino)succinate + H+ + Diphosphate | cytosol | 6.3.4.5 | YP_001084102.1 | -
Aspartate carbamoyltransferase | L-Aspartate + Carbamoyl phosphate → N-Carbamoyl-L-aspartate + H+ + Phosphate | cytosol | 2.1.3.2 | YP_001084222.2 | -
L-aspartate oxidase | L-Aspartate + H2O + O2 → Hydrogen peroxide + Ammonium + Oxaloacetate | cytosol | 1.4.3.16, 1.4.3.2 | YP_001085545.1 | -
Aspartate transaminase | 2-Oxoglutarate + L-Aspartate ⇌ L-Glutamate + Oxaloacetate | cytosol | 2.6.1.1 | YP_001084498.1 or YP_001085528.1 or YP_001086361.1 | -
L-alanine transaminase | 2-Oxoglutarate + L-Alanine ⇌ L-Glutamate + Pyruvate | cytosol | 2.6.1.2 | YP_001084498.1 | -
Glutamate dehydrogenase (NAD) | L-Glutamate + H2O + NAD+ ⇌ 2-Oxoglutarate + 2 H+ + NADH + Ammonia | cytosol | 1.4.1.2, 1.4.1.3, 1.4.1.4 | YP_001084060.1 or YP_001086133.1 | -
4-aminobutyrate transaminase | 4-Aminobutanoate + 2-Oxoglutarate → L-Glutamate + Succinic semialdehyde | cytosol | 2.6.1.19 | YP_001086272.1 | -
Glutamine synthetase | ATP + L-Glutamate + Ammonium → ADP + L-Glutamine + H+ + Phosphate | cytosol | 6.3.1.2 | YP_001085165.1 or YP_001085373.1 | -
Carbamoyl-phosphate synthase (glutamine-hydrolysing) | 2 ATP + L-Glutamine + H2O + Bicarbonate → 2 ADP + Carbamoyl phosphate + L-Glutamate + 2 H+ + Phosphate | cytosol | 6.3.5.5 | YP_001085701.1 and YP_001085702.1 | -
Glutamate dehydrogenase (NADP) | L-Glutamate + H2O + NADP+ ⇌ 2-Oxoglutarate + H+ + NADPH + Ammonium | cytosol | 1.4.1.13, 1.4.1.3, 1.4.1.4 | YP_001084060.1 or YP_001086133.1 | -
Glutamate synthase  NADH2 | 2-Oxoglutarate + L-Glutamine + H+ + NADH → 2 L-Glutamate + NAD+ | cytosol | 1.4.1.14 | YP_001085074.1 | -
Glutamate synthase (NADPH) | 2-Oxoglutarate + L-Glutamine + H+ + NADPH → 2 L-Glutamate + NADP+ | cytosol | 1.4.1.13 | YP_001085074.1 or YP_001085930.1 or (YP_001086181.1 and YP_001086182.1) | -
Glutamine-fructose-6-phosphate transaminase | D-Fructose 6-phosphate + L-Glutamine → D-Glucosamine 6-phosphate + L-Glutamate | cytosol | 2.6.1.16 | YP_001086386.1 | -
Glutaminase | L-Glutamine + H2O → L-Glutamate + Ammonium | cytosol | 1.4.1.13, 1.4.7.1, 3.5.1.2, 3.5.1.38, 4.3.3.6, 6.3.4.2, 6.3.5.2, 6.3.5.4, 6.3.5.5 | YP_001083996.2 or YP_001084496.1 | -
Glutamine phosphoribosyldiphosphate amidotransferase | L-Glutamine + H2O + 5-Phospho-alpha-D-ribose 1-diphosphate → L-Glutamate + Diphosphate + 5-Phospho-beta-D-ribosylamine | cytosol | 2.4.2.14 | YP_001085276.1 | -
Succinate-semialdehyde dehydrogenase (NAD) | H2O + NAD+ + Succinic semialdehyde → 2 H+ + NADH + Succinate | cytosol | 1.2.1.16, 1.2.1.24 | YP_001083889.1 or YP_001086271.1 | -
Succinate-semialdehyde dehydrogenase (NADP) | H2O + NADP+ + Succinic semialdehyde → 2 H+ + NADPH + Succinate | cytosol | 1.2.1.16, 1.2.1.79 | YP_001083889.1 or YP_001086271.1 | -
Aspartate racemase | D-Aspartate ⇌ L-Aspartate | cytosol | 5.1.1.13 | YP_001085231.1 | -
L-aspartase | L-Aspartate → Fumarate + Ammonium | cytosol | 4.3.1.1 | YP_001084755.2 | -
1-pyrroline-5-carboxylate dehydrogenase | 1-Pyrroline-5-carboxylate + 2 H2O + NAD+ → L-Glutamate + H+ + NADH | cytosol | 1.2.1.88, 1.5.1.12 | YP_001084557.1 | -

Genes: YP_001086272.1, YP_001085461.1, YP_001084211.1, YP_001084498.1, YP_001083336.1, YP_001084102.1, YP_001083481.1, YP_001084496.1, YP_001084222.2, YP_001085545.1, YP_001085231.1, YP_001084755.2, YP_001085528.1, YP_001086361.1, YP_001085701.1, YP_001085702.1, YP_001084060.1, YP_001086133.1, YP_001086386.1, YP_001085165.1, YP_001085373.1, YP_001083996.2, YP_001085276.1, YP_001085074.1, YP_001085930.1, YP_001086181.1, YP_001086182.1, YP_001084557.1, YP_001083889.1, YP_001086271.1